UPF3B (Homo sapiens): relations recorded in Comparative Toxicogenomics Database
Gene-to-gene relations here were derived automatically, often by joining two papers through a shared chemical. They need not mean that one gene acts on the other.

UPF3B has its expression controlled by PPARA [PMID 19710929].
UPF3B has its state changed by OGA.
UPF3B is affected by (-)-epigallocatechin 3-gallate [PMID 22079256]; 2,3,7,8-tetrachlorodibenzodioxine [PMID 20106945, 21632981, 33387578]; 2-methylcholine [PMID 21179406]; Arsenic [PMID 25304211]; Enterolactone [PMID 19167446]; FR900359 [PMID 37730182]; N(alpha)-methyl-L-tryptophan [PMID 31054353]; Resveratrol [PMID 23557933]; Selenium [PMID 19244175]; Vitamin E [PMID 19244175]; aflatoxin B1 [PMID 20106945]; benzo[a]pyrene [PMID 27901495]; bisphenol A [PMID 26794494, 28196854, 32156529, 33221593, 33670352]; cadmium atom [PMID 35301059]; caffeine [PMID 35688186]; carbamazepine [PMID 25979313]; clorgyline [PMID 19691856]; cobalt dichloride [PMID 19376846]; copper(II) sulfate [PMID 19549813]; coumarin [PMID 35688186]; coumestrol [PMID 19167446]; crocidolite asbestos [PMID 18687144]; cyclosporin A [PMID 19770486, 20106945, 21632981, 25562108, 27989131]; cytochalasin D [PMID 28743738]; deoxynivalenol [PMID 31863870].
UPF3B is affected by dicrotophos [PMID 28302478]; enzyme inhibitor [PMID 23301498]; ethyl methanesulfonate [PMID 23649840]; formaldehyde [PMID 23649840]; hydrogen peroxide [PMID 20044591]; jaspamide [PMID 28743738]; leflunomide [PMID 28988120]; methyl methanesulfonate [PMID 23649840]; ochratoxin A [PMID 22124623]; perfluorooctane-1-sulfonic acid [PMID 27153767]; pirinixic acid [PMID 19710929]; potassium chromate [PMID 22079256]; quercetin [PMID 21632981]; ribonucleotide; valproic acid [PMID 23179753, 25979313, 28001369]; versicolorin A [PMID 32106047].
UPF3B is in a complex with ACTG1.